RHEA:58384: octan-1-ol + NADP(+) = octanal + NADPH + H(+)

Left side:
- octan-1-ol: CHEBI:16188; formula C8H18O, charge 0; SMILES CCCCCCCCO
- NADP(+) [NADP(3−)]: CHEBI:58349; formula C21H25N7O17P3, charge -3; SMILES NC(=O)c1ccc[n+]([C@@H]2O[C@H](COP(=O)([O-])OP(=O)([O-])OC[C@H]3O[C@@H](n4cnc5c(N)ncnc54)[C@H](OP(=O)([O-])[O-])[C@@H]3O)[C@@H](O)[C@H]2O)c1
Right side:
- octanal: CHEBI:17935; formula C8H16O, charge 0; SMILES CCCCCCCC=O
- NADPH [NADPH(4−)]: CHEBI:57783; formula C21H26N7O17P3, charge -4; SMILES NC(=O)C1=CN([C@@H]2O[C@H](COP(=O)([O-])OP(=O)([O-])OC[C@H]3O[C@@H](n4cnc5c(N)ncnc54)[C@H](OP(=O)([O-])[O-])[C@@H]3O)[C@@H](O)[C@H]2O)C=CC1
- H(+) [hydron]: CHEBI:15378; formula H, charge 1; SMILES [H+]
Reaction SMILES (left to right): CCCCCCCCO.NC(=O)C1=CC=C[N+]([C@@H]2O[C@H](COP(=O)([O-])OP(=O)([O-])OC[C@H]3O[C@@H](N4C=NC5=C4N=CN=C5N)[C@H](OP(=O)([O-])[O-])[C@@H]3O)[C@@H](O)[C@H]2O)=C1>>[H]C(=O)CCCCCCC.NC(=O)C1=CN([C@@H]2O[C@H](COP(=O)([O-])OP(=O)([O-])OC[C@H]3O[C@@H](N4C=NC5=C4N=CN=C5N)[C@H](OP(=O)([O-])[O-])[C@@H]3O)[C@@H](O)[C@H]2O)C=CC1.[H+]
Status: approved, chemically balanced.
Gene Ontology function: GO:0008106 alcohol dehydrogenase (NADP+) activity
Specific form of: a medium-chain primary fatty alcohol + NADP(+) = a medium-chain fatty aldehyde + NADPH + H(+) (RHEA:58364)

Enzymes curated in Swiss-Prot (2 proteins, 2 organisms):
- Homo sapiens (Human): AKR1B10, Aldo-keto reductase family 1 member B10 (O60218; physiological direction right-to-left; experimental; PMID:36966166)
- Mus musculus (Mouse): Rdh11, Retinol dehydrogenase 11 (Q9QYF1; experimental; PMID:12807874)

Literature: PMID:12807874
